Pathway figure: Effect of SPPL2a deficiency on IFNG machinery
Paper: Insights on the crosstalk between dendritic cells and helper T cells in novel genetic etiology for mendelian susceptible mycobacterial disease. Emma Rey-Jurado, et al. Cell Mol Immunol. 2018 Dec;15(12):1091-1094. PMC6269465, Fig. 1
Candidate Homo sapiens genes, from OCR of the figure and alias matching: SPPL2A, APC, CD4

Caption: Effect of SPPL2a deficiency on IFN-γ machinery. Antigen-presenting cells (APCs), such as macrophages or dendritic cells (DCs), recognize extracellular mycobacteria through TLRs such as TLR2/4/9 (1). Thereafter, MyD88 binds TLR through its intracellular domain TIR, which activates the NF-κB pathway. The translocation of NF-κB to the nucleus induces the transcription of pro-inflammatory cytokines such as IL-18 and IL-23 (2). APCs can also recognize the bacteria through receptors such as scavenger receptors (SR), mannose receptors (MR) and complement receptors (CR), which triggers the formation of the phagosome (3). The phagosome then fuses with a lysosome and forms the phagolysosome, where bacteria are degraded (4). Intracellular receptors recognize peptides from the degraded bacteria, which also triggers the activation of the NF-κB pathway and cytokines secretion (2). The MHC-II formed is associated with the CD74 protein in the endoplasmic reticulum and transported to the endosomal compartment (5). The luminal domain of CD74 is degraded and the MHC-II is loaded with the peptide. Upon MHC-II loading with peptide, CD74 is cleavage by the SPPL2a protein and intracellular domain of N-terminal fragment (NTF) CD74 is released into the cytoplasm. Such cleavage is required for the recycling of the NTF CD74. In the patients with complete SPPL2a deficiency, the NTF accumulates in the membrane of endosome vesicles, impairing the MHC-II processing. Finally, the loaded MHC-II is located to the surface cell and presented to the TCR from the T cell (6). Furthermore, cytokines secreted by DCs are recognized by T cell (7), which triggers the expression of pro-inflammatory cytokines, such as IL-2 and IFN-γ (8). The secreted IFN-γ binds to receptors on the surface of DCs and macrophages. Upon recognition, the binding of JAK/STAT to the IFN-γ receptor (IFNGR) induces the expression of several genes including ISG, IRF8 and TNF-α (9). Finally, such signals are important in the APCs activation and other mycobacteria immune response events such as the formation of the granuloma (10)
